IL-31 receptor-IL-31 complex
Homo sapiens, CORUM

Interleukin-31 (IL31), produced by activated T cells, particularly by T helper type 2 cells, signals through a heterodimeric receptor complex composed of the IL31 receptor alpha (IL31RA) and the oncostatin M receptor (OSMR) (PMID: 15184896; 17449633).

Synonyms: IL31-IL31RA-OSMR complex; Interleukin-31-Interleukin-31 receptor complex
Functions: immune response; cytokine-mediated signaling pathway; regulation of inflammatory response
Drugs: Nemolizumab (CIM331) is an antihuman IL-31 receptor A (IL-31RA) monoclonal antibody, which binds to IL-31RA to inhibit subsequent IL-31 signalling. Treatment of patients with nemolizumab (CIM331) revealed a marked dose-dependent reduction of pruritus (PMID: 26409172).
Cell line: human epidermal keratinocytes (NHEKs); small airway epithelial cells; microvascular endothelial cell
Purification: function-based confidence
Reference: PMID 15184896

Subunits (3):
- IL31RA (interleukin 31 receptor A): Interleukin-31 receptor subunit alpha
- IL31 (interleukin 31): Interleukin-31
- OSMR (oncostatin M receptor): Oncostatin-M-specific receptor subunit beta
